MAP1LC3C (microtubule-associated protein 1 light chain 3 gamma)
Signalling relations curated in SPIKE. Organism: Homo sapiens.

- Interacts with: SF3A1 [PMID 20562859]; RB1CC1 [PMID 20562859]; TFCP2 [PMID 20562859]; CLTC [PMID 20562859]; ATG5 [PMID 20562859]; GABARAP [PMID 20562859]; SQSTM1 [PMID 20562859]; USP11 [PMID 20562859]; ATG16L1 [PMID 20562859]; ATG3 [PMID 20562859]; PIK3R4 [PMID 20562859]; PIK3C3 [PMID 20562859]